Data on one enzyme class from the literature (BRENDA) (part 2 of 2)
Reaction: acetyl-CoA + Chloramphenicol = CoA + chloramphenicol 3-acetate
Substrates and products in Pseudomonas aeruginosa: acetyl-CoA + chloramphenicol -> CoA + chloramphenicol 3-acetate [Tian 1997, White 1999, Wang 2004]
KM in Pseudomonas aeruginosa: 0.011 mM for chloramphenicol (enzyme variant CATA1) [White 1999]; 0.094 mM for acetyl-CoA (enzyme variant CATA1) [White 1999]; 0.136 mM for chloramphenicol (enzyme variant CATB5) [White 1999]; 0.14 mM for chloramphenicol (enzyme variant CATB1) [White 1999]; 0.156 mM for chloramphenicol (enzyme variant CATB3) [White 1999]; 0.161 mM for acetyl-CoA (enzyme variant CATB1) [White 1999]; 0.164 mM for acetyl-CoA (enzyme variant CATB5) [White 1999]; 0.165 mM for acetyl-CoA (enzyme variant CATB3) [White 1999]; 0.812 mM for chloramphenicol (enzyme variant CATB7) [White 1999]; 0.821 mM for acetyl-CoA (enzyme variant CATB7) [White 1999]; 0.795 mM for chloramphenicol (mutant enzyme G61S/Y105C) [Wang 2004]; 0.797 mM for acetyl-CoA (mutant enzyme G61S/Y105C) [Wang 2004]; 0.798 mM for chloramphenicol (wild-type enzyme) [Wang 2004]; 0.8-11 mM for chloramphenicol (mutant enzyme G61S) [Wang 2004]; 0.806 mM for acetyl-CoA (mutant enzyme G61S) [Wang 2004]; 0.809 mM for acetyl-CoA (mutant enzyme G61S/Y105C) [Wang 2004]; 0.809 mM for chloramphenicol (mutant enzyme Y105C) [Wang 2004]; 0.82 mM for acetyl-CoA (mutant enzyme Y105C) [Wang 2004]
Variants in Pseudomonas aeruginosa: G61S (G61S and Y105C contrtibute synergistically to the resistance phenotype of strain PAhcr1) [Wang 2004]; G61S/Y105C (G61S and Y105C contrtibute synergistically to the resistance phenotype of strain PAhcr1) [Wang 2004]; Y105C (G61S and Y105C contrtibute synergistically to the resistance phenotype of strain PAhcr1) [Wang 2004]
Subunits in Pseudomonas aeruginosa: x * 23351, electrospray injection mass spectrometry [Tian 1997]
Molecular weight in Pseudomonas aeruginosa: 23351 Da (x * 23351, electrospray injection mass spectrometry) [Tian 1997]
Cloning in Pseudomonas aeruginosa: overexpression in Escherichia coli harboring the plasmid pYT1 [Tian 1997]; cloning of enzyme form CATB7 [White 1999]
Substrates and products in Vibrio anguillarum: acetyl-CoA + chloramphenicol -> CoA + chloramphenicol 3-acetate [Masuyoshi 1988]
Inhibitors (-) in Vibrio anguillarum: 5,5'-dithiobis(2-nitrobenzoic acid) (0.025 mM, 82% inhibition) [Masuyoshi 1988]; EDTA (0.1 mM, 24% inhibition) [Masuyoshi 1988]; Hg2+ (0.01 mM, complete inhibition) [Masuyoshi 1988]; I2 (0.1 mM, 20% inhibition) [Masuyoshi 1988]; PCMB (0.1 mM, complete inhibition) [Masuyoshi 1988]; Zn2+ (0.1 mM, 15% inhibition) [Masuyoshi 1988]
KM in Vibrio anguillarum: 0.0345 mM for chloramphenicol [Masuyoshi 1988]; 0.156 mM for acetyl-CoA [Masuyoshi 1988]
Specific activity in Vibrio anguillarum: 71.4 µmol/min/mg [Masuyoshi 1988]
Subunits in Vibrio anguillarum: trimer (3 * 22000, SDS-PAGE) [Masuyoshi 1988]
Molecular weight in Vibrio anguillarum: 22000 Da (3 * 22000, SDS-PAGE) [Masuyoshi 1988]; 69000 Da (gel filtration) [Masuyoshi 1988]
pH optimum in Vibrio anguillarum: 7.8 [Masuyoshi 1988]
Thermal stability in Vibrio anguillarum: 53 °C (0.1 mM chloramphenicol and 0.1 mM acetyl-CoA, 50 mM Tris-HCl buffer, pH 7.8, half-life: 100 min) [Masuyoshi 1988]
Storage in Vibrio anguillarum: -80 C, 20% glycerol, stable for more than 3 months [Masuyoshi 1988]
Cloning in Vibrio anguillarum: plasmid Rms418 is transferred from Vibrio anguillarum to Escherichia coli K-12 [Masuyoshi 1988]
Purification in Vibrio anguillarum: plasmid Rms418 is transferred from Vibrio anguillarum to E. coli K-12 [Masuyoshi 1988]
Substrates and products in Flavobacterium sp.: acetyl-CoA + chloramphenicol -> CoA + chloramphenicol 3-acetate [Nolte 1987]; acetyl-CoA + chloramphenicol 1-acetate -> CoA + chloramphenicol 1,3-diacetate (no activity) [Nolte 1987]
Inhibitors (-) in Flavobacterium sp.: 1,5-Difluoro-2,4-dinitrobenzene [Nolte 1987]; 5,5'-dithiobis(2-nitrobenzoic acid) [Nolte 1987]; NEM [Nolte 1987]; PCMB [Nolte 1987]
KM in Flavobacterium sp.: 0.03 mM for chloramphenicol [Nolte 1987]; 0.065 mM for acetyl-CoA [Nolte 1987]
Specific activity in Flavobacterium sp.: 367.7 µmol/min/mg [Nolte 1987]
Subunits in Flavobacterium sp.: trimer (3 * 26600, SDS-PAGE) [Nolte 1987]
Molecular weight in Flavobacterium sp.: 26600 Da (3 * 26600, SDS-PAGE) [Nolte 1987]; 80000 Da (gel filtration) [Nolte 1987]
Thermal stability in Flavobacterium sp.: 60 °C (nearly complete inactivation within 10 min) [Nolte 1987]
Stability in Flavobacterium sp.: loss of activity by freezing and thawing can be prevented by adding 10% glycerol [Nolte 1987]
Storage in Flavobacterium sp.: -20 C, stable for several months [Nolte 1987]
Natural substrates and products in Staphylococcus sp.: acetyl-CoA + chloramphenicol -> CoA + chloramphenicol 3-acetate (inducible enzyme) [Shaw 1975]
Substrates and products in Staphylococcus sp.: acetyl-CoA + chloramphenicol -> CoA + chloramphenicol 3-acetate [Shaw 1975, Zaidenzaig 1979, Fitton 1979]
KM in Staphylococcus sp.: 0.00258 mM for chloramphenicol [Fitton 1979]; 0.0573 mM for acetyl-CoA [Fitton 1979]
Function in Staphylococcus sp.: physiological function (marker for chloramphenicol resistance) [Eom 2008]
Subunits in Staphylococcus sp.: x * 22500, SDS-PAGE [Zaidenzaig 1979]
Molecular weight in Staphylococcus sp.: 22500 Da (x * 22500, SDS-PAGE) [Zaidenzaig 1979]
Cloning in Staphylococcus sp.: PCR-amplification, clinging into Escherichia coli MC1061, electrotransformaion of Leuconostoc mesenteroides DRC (isolated from fermenting salted Chinese cabbage/Kimchi) [Eom 2008]
Purification in Staphylococcus sp.: enzyme variant A [Fitton 1979]
Application in Staphylococcus sp.: biotechnology (monitoring of starter (Leuconostoc mesenteroides DRC) growth in lactic acid-fermented Kimchi (salted Chinese cabbage) for predicting starter predominance during fermentation by stable transformation of the chloramphenicol acetyltransferase gene into the chromosomal DNA with a transposon vector) [Eom 2008]
Substrates and products in Morganella morganii: acetyl-CoA + chloramphenicol -> CoA + chloramphenicol 3-acetate [El-Gamal 2001, El-Gamal 2003]
KM in Morganella morganii: 5 mM for chloramphenicol [El-Gamal 2003]
Subunits in Morganella morganii: tetramer (1 * 19500 + 1 * 19000 + 1 * 18000 + 1 * 17500, SDS-PAGE) [El-Gamal 2001, El-Gamal 2003]
Molecular weight in Morganella morganii: 17500 Da (1 * 19500 + 1 * 19000 + 1 * 18000 + 1 * 17500, SDS-PAGE) [El-Gamal 2001, El-Gamal 2003]; 18000 Da (1 * 19500 + 1 * 19000 + 1 * 18000 + 1 * 17500, SDS-PAGE) [El-Gamal 2001, El-Gamal 2003]; 19000 Da (1 * 19500 + 1 * 19000 + 1 * 18000 + 1 * 17500, SDS-PAGE) [El-Gamal 2001, El-Gamal 2003]; 19500 Da (1 * 19500 + 1 * 19000 + 1 * 18000 + 1 * 17500, SDS-PAGE) [El-Gamal 2001, El-Gamal 2003]; 78000 Da (gel filtration) [El-Gamal 2001, El-Gamal 2003]
pH optimum in Morganella morganii: 7.8 [El-Gamal 2001, El-Gamal 2003]
pH range in Morganella morganii: 5-9 (about 50% of maximal activity at pH 5.0 and 9.0) [El-Gamal 2001]
Temperature optimum in Morganella morganii: 35 °C [El-Gamal 2001]
Temperature range in Morganella morganii: 30-45 °C (30°C: about 20% of maximal activity, 45°C: about 55% of maximal activity) [El-Gamal 2001]
Substrates and products in Bacillus pumilus: acetyl-CoA + chloramphenicol -> CoA + chloramphenicol 3-acetate [Chirakkal 2001]
KM in Bacillus pumilus: 0.025 mM for chloramphenicol (wild-type enzyme) [Chirakkal 2001]; 0.028 mM for acetyl-CoA (wild-type enzyme) [Chirakkal 2001]
Specific activity in Bacillus pumilus: 330 µmol/min/mg [Chirakkal 2001]
Variants in Bacillus pumilus: A203G (mutant enzyme is less stable than wild-type enzyme) [Chirakkal 2001]; A203I (mutant enzyme is more thermostable than wild-type) [Chirakkal 2001]; I191V (mutant enzyme is less stable than wild-type enzyme) [Chirakkal 2001]; Y33F/A203V (mutant enzyme is more thermostable than wild-type) [Chirakkal 2001]
Thermal stability in Bacillus pumilus: 55 °C (30 min, 82% loss of activity, wild-type enzyme) [Chirakkal 2001]
Cloning in Bacillus pumilus: cloning of mutant cat-86 in pTB361 and transformation of Escherichia coli JM109 [Chirakkal 2001]
Substrates and products in Haemophilus influenzae: acetyl-CoA + chloramphenicol -> CoA + chloramphenicol 3-acetate [Roberts 1982, Murray 1990, Zaidenzaig 1979]
Inhibitors (-) in Haemophilus influenzae: 2,2'-dithiobis(pyridine) [Zaidenzaig 1979]
Subunits in Haemophilus influenzae: x * 24150, enzyme encoded by plasmid pRI234 [Roberts 1982]; x * 24400, enzyme encoded by plasmid pMR375 and plasmid pMR385 [Roberts 1982]
Molecular weight in Haemophilus influenzae: 24150 Da (x * 24150, enzyme encoded by plasmid pRI234) [Roberts 1982]; 24400 Da (x * 24400, enzyme encoded by plasmid pMR375 and plasmid pMR385) [Roberts 1982]
Natural substrates and products in Alkalihalobacillus clausii: chloramphenicol + acetyl-CoA -> chloramphenicol 3-acetate + CoA [Galopin 2009]
Activators (+) in Alkalihalobacillus clausii: acetyl-CoA [Galopin 2009]
Function in Alkalihalobacillus clausii: physiological function (chloramphenicol resistance) [Galopin 2009]
Molecular weight in Alkalihalobacillus clausii: 26660 Da (predicted from sequence analysis, 347 bp, 228 amino acid protein, chromosomal location) [Galopin 2009]
Cloning in Alkalihalobacillus clausii: PCR-amplification, electrotransformation into Escherichia coli DH10B to test for chloramphenicol inactivation with Micrococcus lutes ATCC 9341 as indicator organism [Galopin 2009]
Application in Alkalihalobacillus clausii: medicine (probiotic mixture for the prevention of gastrointestinal side effects due to oral antibiotic therapy, no resistance transfer to Enterococcus faecalis JH2-2, Enterococcus faecium HM1070 (both resistant to rifampin and fusidic acid) and Bacillus subtilis UCN19 (resistant to ciprofloxacin) in mating experiments) [Galopin 2009]
Natural substrates and products in Elizabethkingia anophelis: acetyl-CoA + chloramphenicol -> CoA + chloramphenicol 3-acetate [Ghafoori 2021]
Function in Elizabethkingia anophelis: the enzyme catalyses the acetylation of the antibiotic chloramphenicol, thereby reducing its effectiveness as a viable drug for therapy [Ghafoori 2021]; physiological function (chloramphenicol acetyltransferase plays important roles in antibiotic resistance) [Ghafoori 2021]
Cloning in Elizabethkingia anophelis: sitting drop vapor diffusion method [Ghafoori 2021]
Application in Elizabethkingia anophelis: molecular biology (chloramphenicol acetyltransferases play important roles in antibiotic resistance and can be transferred in genetic mobile elements) [Ghafoori 2021]
Natural substrates and products in Staphylococcus aureus C22.1: acetyl-CoA + chloramphenicol -> CoA + chloramphenicol 3-acetate (inducible enzyme) [Shaw 1968]; acetyl-CoA + chloramphenicol -> CoA + chloramphenicol 3-acetate (inactivates chloramphenicol) [Shaw 1968]
Substrates and products in Staphylococcus aureus C22.1: acetyl-CoA + chloramphenicol -> CoA + chloramphenicol 3-acetate (acetylates only the biologically active D-threo stereoisomer; product: + chloramphenicol 1,3-diacetate) [Shaw 1968]; acetyl-CoA + D-threo-1-p-nitrophenyl-2-bromoacetamido-1,3-propanediol -> CoA + ? [Shaw 1968]; acetyl-CoA + D-threo-1-phenyl-2-dichloroacetamido-1,3-propanediol -> CoA + ? [Shaw 1968]
Natural substrates and products in Agrobacterium tumefaciens: acetyl-CoA + chloramphenicol -> CoA + chloramphenicol 3-acetate (inducible enzyme) [Shaw 1975]
Substrates and products in Agrobacterium tumefaciens: acetyl-CoA + chloramphenicol -> CoA + chloramphenicol 3-acetate [Shaw 1975, Zaidenzaig 1979]
Inhibitors (-) in Agrobacterium tumefaciens: 5,5'-dithiobis(2-nitrobenzoic acid) [Shaw 1975]
KM in Agrobacterium tumefaciens: 0.0205 mM for chloramphenicol [Zaidenzaig 1979]
Thermal stability in Agrobacterium tumefaciens: 75 °C (stable) [Shaw 1975]
Natural substrates and products in Streptococcus pneumoniae: acetyl-CoA + chloramphenicol -> CoA + chloramphenicol 3-acetate (inducible enzyme) [Shaw 1975]
Substrates and products in Streptococcus pneumoniae: acetyl-CoA + chloramphenicol -> CoA + chloramphenicol 3-acetate [Shaw 1975, Zaidenzaig 1979]
KM in Streptococcus pneumoniae: 0.01 mM for chloramphenicol [Zaidenzaig 1979]
Subunits in Streptococcus pneumoniae: x * 22500, SDS-PAGE [Zaidenzaig 1979]
Molecular weight in Streptococcus pneumoniae: 22500 Da (x * 22500, SDS-PAGE) [Zaidenzaig 1979]
Substrates and products in Clostridium perfringens: acetyl-CoA + chloramphenicol -> CoA + chloramphenicol 3-acetate [Zaidenzaig 1979]
Inhibitors (-) in Clostridium perfringens: 2,2'-dithiobis(pyridine) [Zaidenzaig 1979]
KM in Clostridium perfringens: 0.0215 mM for chloramphenicol [Zaidenzaig 1979]
Subunits in Clostridium perfringens: x * 22500, SDS-PAGE [Zaidenzaig 1979]
Molecular weight in Clostridium perfringens: 22500 Da (x * 22500, SDS-PAGE) [Zaidenzaig 1979]
Substrates and products in Proteus mirabilis: acetyl-CoA + chloramphenicol -> CoA + chloramphenicol 3-acetate [Zaidenzaig 1979]
Inhibitors (-) in Proteus mirabilis: 2,2'-dithiobis(pyridine) [Zaidenzaig 1979]
KM in Proteus mirabilis: 0.031 mM for chloramphenicol [Zaidenzaig 1979]
Subunits in Proteus mirabilis: x * 22500, SDS-PAGE [Zaidenzaig 1979]
Molecular weight in Proteus mirabilis: 22500 Da (x * 22500, SDS-PAGE) [Zaidenzaig 1979]
Substrates and products in Streptococcus agalactiae: acetyl-CoA + chloramphenicol -> CoA + chloramphenicol 3-acetate [Zaidenzaig 1979]
Inhibitors (-) in Streptococcus agalactiae: 2,2'-dithiobis(pyridine) [Zaidenzaig 1979]
KM in Streptococcus agalactiae: 0.0093 mM for chloramphenicol [Zaidenzaig 1979]
Subunits in Streptococcus agalactiae: x * 22500, SDS-PAGE [Zaidenzaig 1979]
Molecular weight in Streptococcus agalactiae: 22500 Da (x * 22500, SDS-PAGE) [Zaidenzaig 1979]
Natural substrates and products in Acinetobacter baumannii: acetyl-CoA + chloramphenicol -> CoA + chloramphenicol 3-acetate [Liao 2024]
Substrates and products in Acinetobacter baumannii: acetyl-CoA + chloramphenicol -> CoA + chloramphenicol 3-acetate (chloramphenicol is recruited through the key residues D41, Q77, and E94. chloramphenicol and acetyl-CoA enter the catalytic pocket of CatB8, where an acetylation reaction takes place) [Liao 2024]
Crystal structure in Acinetobacter baumannii: sitting drop vapor-diffusion method at 18°C, high-resolution cocrystal structure of CatB8 with chloramphenicol [Liao 2024]
Cloning in Acinetobacter baumannii: expression in Escherichia coli BL21(DE3) [Liao 2024]
Substrates and products in Haemophilus parainfluenzae: acetyl-CoA + chloramphenicol -> CoA + chloramphenicol 3-acetate [Zaidenzaig 1979]
KM in Haemophilus parainfluenzae: 0.0175 mM for chloramphenicol [Zaidenzaig 1979]
Subunits in Haemophilus parainfluenzae: x * 22500, SDS-PAGE [Zaidenzaig 1979]
Molecular weight in Haemophilus parainfluenzae: 22500 Da (x * 22500, SDS-PAGE) [Zaidenzaig 1979]
Substrates and products in Staphylococcus epidermidis: acetyl-CoA + chloramphenicol -> CoA + chloramphenicol 3-acetate [Fitton 1979]
KM in Staphylococcus epidermidis: 0.00272 mM for chloramphenicol [Fitton 1979]; 0.0561 mM for acetyl-CoA [Fitton 1979]
Purification in Staphylococcus epidermidis: enzyme variant B [Fitton 1979]
Substrates and products in Streptomyces acrimycini: acetyl-CoA + chloramphenicol -> CoA + chloramphenicol 3-acetate [Zaidenzaig 1979]
Inhibitors (-) in Streptomyces acrimycini: 2,2'-dithiobis(pyridine) [Zaidenzaig 1979]
KM in Streptomyces acrimycini: 0.0166 mM for chloramphenicol [Zaidenzaig 1979]
Substrates and products in Bacillus subtilis: acetyl-CoA + chloramphenicol -> CoA + chloramphenicol 3-acetate [Chen 1993]
Localisation in Bacillus subtilis: cytoplasm [Chen 1993]
Variants in Bacillus subtilis: Bacillus subtilis cells expressing a hybrid protein (LvsSS-Cat) consisting of the Bacillus amyloliquefaciens levansucrose signal peptide fused to Bacillus pumilus chloramphenicol acetyltransferase are unable to export cat protein into the growth medium. A series of tripartite protein fusion is constructed by inserting various length of the cat sequences between the levansucrase signal peptide and staphylococcal protein A or Escherichia coli alkaline phosphatase. Biochemical characterization of the various Cat protein fusion reveales that multiple regions in the cat protein are causing the export defect [Chen 1993]
Application in Nicotiana tabacum: biotechnology (the development of the chloramphenicol acetyltransferase gene cat as a new selectable marker for plastid transformation is reported. By selecting for chloramphenicol resistance, tobacco chloroplast transformants are readily obtained. Transplastomic lines quickly reach the homoplasmic state, accumulate the chloramphenicol acetyltransferase enzyme to high levels and transmit their plastid transgenes maternally into the next generation) [Li 2011]
Natural substrates and products in Enterococcus faecalis: acetyl-CoA + chloramphenicol -> CoA + chloramphenicol 3-acetate (inducible enzyme) [Shaw 1975]
Substrates and products in Enterococcus faecalis: acetyl-CoA + chloramphenicol -> CoA + chloramphenicol 3-acetate [Shaw 1975]
Substrates and products in Flavobacterium sp. CB60: acetyl-CoA + chloramphenicol -> CoA + chloramphenicol 3-acetate [Nolte 1987]; acetyl-CoA + chloramphenicol 1-acetate -> CoA + chloramphenicol 1,3-diacetate (no activity) [Nolte 1987]
Substrates and products in Culex pipiens: acetyl-CoA + chloramphenicol -> CoA + chloramphenicol 3-acetate [Kamrud 1997]
Source tissue in Culex pipiens: saliva (Culex pipiens infected with either TE/3'2J/CAT or rep5/CAT/26S virus) [Kamrud 1997]
Substrates and products in Mycobacterium tuberculosis / Mycobacterium tuberculosis variant bovis: acetyl-CoA + chloramphenicol -> CoA + chloramphenicol 3-acetate [Sohaskey 2004]
Function in Vibrio sp.: physiological function (chloramphenicol acetyltransferase type C CAT or CATC is found in Vibrio parahaemolyticus and its closely related species Vibrio alginolyticus, Vibrio antiquarius , and Vibrio diabolicus. Naturally occurring variants of CATC can confer diverse resistance levels against chloramphenicol in Escherichia coli. The enzyme kinetics of CATC variant proteins supports the diversity of their resistance phenotypes) [Zhang 2019]
Substrates and products in Escherichia coli W677/HJR66: acetyl-CoA + chloramphenicol -> CoA + chloramphenicol 3-acetate [Guitard 1974]
Substrates and products in Escherichia coli J53(R387): acetyl-CoA + chloramphenicol <=> CoA + chloramphenicol 3-acetate (in forward reaction formation of a ternary complex by a rapid-equilibrium mechanism, in reverse reaction rapid-equilibrium mechanism with random addition of substrates) [Kleanthous 1984]
Substrates and products in Pseudomonas aeruginosa Pahcr: acetyl-CoA + chloramphenicol -> CoA + chloramphenicol 3-acetate [Wang 2004]
Application in Cyanidioschyzon merolae: analysis (application of chloramphenicol acetyltransferase as a new and convenient selectable marker for stable nuclear transformation as well as potential chloroplast transformation of Cyanidioschyzon merolae) [Zienkiewicz 2017]
Natural substrates and products in Elizabethkingia anophelis NUHP1: acetyl-CoA + chloramphenicol -> CoA + chloramphenicol 3-acetate [Ghafoori 2021]

Enzyme: EC 2.3.1.28: chloramphenicol O-acetyltransferase.
Protein in Pseudomonas aeruginosa: studied in [Tian 1997, White 1999, Beaman 1998]; mutations G61S and 105C contribute synergistically to the Pahcr1 resistance phenotype [Wang 2004]
Names used in Pseudomonas aeruginosa: Pacat [Tian 1997]; chloramphenicol acetyltransferase [Wang 2004]
Protein in Vibrio anguillarum: enzyme is encoded by plasmid Rms418 [Masuyoshi 1988]
Protein in Flavobacterium sp.: CB60 [Nolte 1987]
Protein in Staphylococcus sp.: studied in [Shaw 1975, Eom 2008]; type A, type B and type C [Zaidenzaig 1979]; enzyme type A [Fitton 1979]
Names used in Staphylococcus sp.: CAT [Eom 2008]; chloramphenicol acetyltransferase [Eom 2008]
Protein in Morganella morganii: studied in [El-Gamal 2001, El-Gamal 2003]
Protein in Bacillus pumilus: studied in [Chirakkal 2001]
Names used in Bacillus pumilus: cat-86 [Chirakkal 2001]
Protein in Haemophilus influenzae: enzymes encoded by plasmid pRI234, pMR375 and pMR385 [Roberts 1982]; CATII [Murray 1990]; studied in [Zaidenzaig 1979]
Names used in Haemophilus influenzae: CAT II (enzyme encoded by the incW transmissible plasmid) [Murray 1990]
Protein in Alkalihalobacillus clausii: cat (Q6XD71) (chloramphenicol resistant strains OC, NR, SIN, and T, susceptible control strains DSM8716, ATCC 21536, and ATCC 21537) [Galopin 2009]
Names used in Alkalihalobacillus clausii: CAT (catBcl gene, strain SIN) [Galopin 2009]; chloramphenicol acetyltransferase [Galopin 2009]
Protein in Elizabethkingia anophelis: A0A077EJ45 [Ghafoori 2021]
Names used in Elizabethkingia anophelis: CAT [Ghafoori 2021]; chloramphenicol acetyltransferase [Ghafoori 2021]
Protein in Staphylococcus aureus C22.1: studied in [Shaw 1968]
Protein in Agrobacterium tumefaciens: studied in [Shaw 1975, Zaidenzaig 1979]
Protein in Streptococcus pneumoniae: studied in [Shaw 1975, Zaidenzaig 1979]
Protein in Clostridium perfringens: studied in [Zaidenzaig 1979]
Protein in Proteus mirabilis: studied in [Zaidenzaig 1979]
Protein in Streptococcus agalactiae: studied in [Zaidenzaig 1979]
Protein in Acinetobacter baumannii: catB8 (Q6Q627) [Liao 2024]
Names used in Acinetobacter baumannii: catB8 [Liao 2024]
Protein in Haemophilus parainfluenzae: studied in [Zaidenzaig 1979]
Protein in Staphylococcus epidermidis: enzyme variant B [Fitton 1979]
Protein in Streptomyces acrimycini: studied in [Zaidenzaig 1979]
Protein in Bacillus subtilis: studied in [Chen 1993]
Protein in Nicotiana tabacum: studied in [Li 2011]
Names used in Nicotiana tabacum: CAT [Li 2011]; chloramphenicol acetyltransferase [Li 2011]
Protein in Enterococcus faecalis: studied in [Shaw 1975]
Protein in Flavobacterium sp. CB60: CB60 [Nolte 1987]
Protein in Culex pipiens: infected with either TE/3'2J/CAT or rep5/CAT/26S virus [Kamrud 1997]
Protein in Mycobacterium tuberculosis / Mycobacterium tuberculosis variant bovis: studied in [Sohaskey 2004]
Names used in Mycobacterium tuberculosis / Mycobacterium tuberculosis variant bovis: CAT [Sohaskey 2004]
Protein in Vibrio sp.: studied in [Zhang 2019]
Names used in Vibrio sp.: CATC [Zhang 2019]
Protein in Escherichia coli W677/HJR66: studied in [Guitard 1974]
Protein in Escherichia coli J53(R387): studied in [Kleanthous 1984]
Protein in Pseudomonas aeruginosa Pahcr: mutations G61S and 105C contribute synergistically to the Pahcr1 resistance phenotype [Wang 2004]
Protein in Cyanidioschyzon merolae: studied in [Zienkiewicz 2017]
Protein in Elizabethkingia anophelis NUHP1: A0A077EJ45 [Ghafoori 2021]
Protein in Pseudomonas aeruginosa PA: 103 [Beaman 1998]
Protein in Escherichia coli K12: cat3 (P00484) [Benjamin 2023]

References:
[Shaw 1968] Shaw, W.V.; Brodsky, R.F. Characterization of chloramphenicol acetyltransferase from chloramphenicol-resistant Staphylococcus aureus (1968), J. Bacteriol., 95, 28-36.
[Shaw 1975] Shaw, W.V. Chloramphenicol acetyltransferase from chloramphenicol-resistant bacteria (1975), Methods Enzymol., 43, 737-755.
[Roberts 1982] Roberts, M.; Corney, A.; Shaw, W.V. Molecular characterization of three chloramphenicol acetyltransferases isolated from Haemophilus influenzae (1982), J. Bacteriol., 151, 737-741.
[Masuyoshi 1988] Masuyoshi, S.; Okubo, T.; Inoue, M.; Mitsuhashi, S. Purification and some properties of a chloramphenicol acetyltransferase mediated by plasmids from Vibrio anguillarum (1988), J. Biochem., 104, 131-135.
[Murray 1990] Murray, I.A.; Martinez-Suarez, J.V.; Close, T.J.; Shaw, W.V. Nucleotide sequences of genes encoding the type II chloramphenicol acetyltransferases of Escherichia coli and Haemophilus influenzae, which are sensitive to inhibition by thiol-reactive reagents (1990), Biochem. J., 272, 505-510.
[Zaidenzaig 1979] Zaidenzaig, Y.; Fitton, J.E.; Packman, L.C.; Shaw, W.V. Characterization and comparison of chloramphenicol acetyltransferase variants (1979), Eur. J. Biochem., 100, 609-618.
[Nolte 1987] Nolte, G.; Sussmuth, R. Purification and characterization of chloramphenicol acetyltransferase from Flavobacterium CB60 (1987), J. Gen. Microbiol., 133, 2115-2122.
[Fitton 1979] Fitton, J.E.; Shaw, W.V. Comparison of chloramphenicol acetyltransferase variants in staphylococci. Purification, inhibitor studies and N-terminal sequences (1979), Biochem. J., 177, 575-582.
[Guitard 1974] Guitard, M.; Daigneault, R. Purification of Escherichia coli chloramphenicol acetyltransferase by affinity chromatography (1974), Can. J. Biochem., 52, 1087-1090.
[Kleanthous 1984] Kleanthous, C.; Shaw, W.V. Analysis of the mechanism of chloramphenicol acetyltransferase by steady-state kinetics. Evidence for a ternary-complex mechanism (1984), Biochem. J., 223, 211-220.
[Tian 1997] Tian, Y.; Beaman, T.W.; Roderick, S.L. Purification and crystallization of Pseudomonas aeruginosa chloramphenicol acetyltransferase (1997), Proteins, 28, 298-300.
[Chirakkal 2001] Chirakkal, H.; Ford, G.C.; Moir, A. Analysis of a conserved hydrophobic pocket important for the thermostability of Bacillus pumilus chloramphenicol acetyltransferase (CAT-86) (2001), Protein Eng., 14, 161-166.
[Chen 1993] Chen, M.W.; Nagarajan, V. Chloramphenicol acetyltransferase, a cytoplasmic protein is incompatible for export from Bacillus subtilis (1993), J. Bacteriol., 175, 5697-5700.
[Kamrud 1997] Kamrud, K.I.; Olson, K.E.; Higgs, S.; Powers, A.M.; Carlson, J.O.; Beaty, B.J. Detection of expressed chloramphenicol acetyltransferase in the saliva of Culex pipiens mosquitoes (1997), Insect Biochem. Mol. Biol., 27, 423-429.
[El-Gamal 2001] El-Gamal, B.; Temsah, S.; Olama, Z.; Mohamed, A.; El-Sayed, M. Purification and characterization of chloramphenicol acetyltransferase from Morganella morganii (2001), J. Biochem. Mol. Biol., 34, 415-420.
[White 1999] White, P.A.; Stokes, H.W.; Bunny, K.L.; Hall, R.M. Characterization of a chloramphenicol acetyltransferase determinant found in the chromosome of Pseudomonas aeruginosa (1999), FEMS Microbiol. Lett., 175, 27-35.
[El-Gamal 2003] El-Gamal, B.A.; Olama, Z.A.; Mohamed, A.E.; El-Sayed, M.M. Purification and characterization of chloramphenicol acetyltransferase from Morganella morganii (2003), Egypt. J. Biochem. Mol. Biol., 21, 215-229.
[Wang 2004] Wang, J.; Liu, J.H. Mutations in the chloramphenicol acetyltransferase (S61G, Y105C) increase accumulated amounts and resistance in Pseudomonas aeruginosa (2004), FEMS Microbiol. Lett., 236, 197-204.
[Sohaskey 2004] Sohaskey, C.D. Enzymatic inactivation and reactivation of chloramphenicol by Mycobacterium tuberculosis and Mycobacterium bovis (2004), FEMS Microbiol. Lett., 240, 187-192.
[Beaman 1998] Beaman, T.W.; Sugantino, M.; Roderick, S.L. Structure of the hexapeptide xenobiotic acetyltransferase from Pseudomonas aeruginosa (1998), Biochemistry, 37, 6689-6696.
[Galopin 2009] Galopin, S.; Cattoir, V.; Leclercq, R. A chromosomal chloramphenicol acetyltransferase determinant from a probiotic strain of Bacillus clausii (2009), FEMS Microbiol. Lett., 296, 185-189.
[Eom 2008] Eom, H.J.; Park, J.M.; Seo, M.J.; Kim, M.D.; Han, N.S. 2 Monitoring of Leuconostoc mesenteroides DRC starter in fermented vegetable by random integration of chloramphenicol acetyltransferase gene (2008), J. Ind. Microbiol. Biotechnol., 35, 953-959.
[Li 2011] Li, W.; Ruf, S.; Bock, R. Chloramphenicol acetyltransferase as selectable marker for plastid transformation (2011), Plant Mol. Biol., 76, 443-451.
[Zhang 2019] Zhang, G.; Sun, K.; Ai, G.; Li, J.; Tang, N.; Song, Y.; Wang, C.; Feng, J. A novel family of intrinsic chloramphenicol acetyltransferase CATC in Vibrio parahaemolyticus Naturally occurring variants reveal diverse resistance levels against chloramphenicol (2019), Int. J. Antimicrob. Agents, 54, 75-79 .
[Zienkiewicz 2017] Zienkiewicz, M.; Krupnik, T.; Drozak, A.; Golke, A.; Romanowska, E. Chloramphenicol acetyltransferase - a new selectable marker in stable nuclear transformation of the red alga Cyanidioschyzon merolae (2017), Protoplasma, 254, 587-596 .
[Liao 2024] Liao, J.; Qi, Q.; Kuang, L.; Zhou, Y.; Xiao, Q.; Liu, T.; Wang, X.; Guo, L.; Jiang, Y. Chloramphenicol binding sites of Acinetobacter baumannii chloramphenicol acetyltransferase CatB8 (2024), ACS Infect. Dis., 10, 870-878.
[Benjamin 2023] Benjamin, A.B.; Stunkard, L.M.; Ling, J.; Nice, J.N.; Lohman, J.R. Structures of chloramphenicol acetyltransferase III and Escherichia coli beta-ketoacylsynthase III co-crystallized with partially hydrolysed acetyl-oxa(dethia)CoA (2023), Acta Crystallogr. F Struct. Biol. Commun., 79, 61-69.
[Ghafoori 2021] Ghafoori, S.M.; Robles, A.M.; Arada, A.M.; Shirmast, P.; Dranow, D.M.; Mayclin, S.J.; Lorimer, D.D.; Myler, P.J.; Edwards, T.E.; Kuhn, M.L.; Forwood, J.K. Structural characterization of a Type B chloramphenicol acetyltransferase from the emerging pathogen Elizabethkingia anophelis NUHP1 (2021), Sci. Rep., 11, 9453.